Bamb_3558 regulon
Burkholderia cepacia AMMD, RegPrecise 3

Regulator family: GntR/MocR
Regulator locus tag: Bamb_3558
Regulog: Bamb_3558 - Burkholderia
Regulator type: Transcription factor
Size: 1 genes in 1 operons
Method: comparative genomics reconstruction; positions are relative to the first gene's start codon

Regulated operons:
Operon Bamb_3557
  Site: CCAGATACAGATTC-(11)-ACCGATACAGCAGG-(17)-ACCGCAACAGATTC-(9)-GAATCTGTCCGGCC at -170 (score 23.2)
  Bamb_3557: hypothetical protein
